bisphenol A (part 24 of 39)
Homo sapiens, Comparative Toxicogenomics Database, MeSH C006780

- bisphenol A inhibits the reaction [INS1 protein results in increased phosphorylation of MAPK3 protein] (PMID 24349194)
- bisphenol A inhibits the reaction [INS1 protein results in increased uptake of Glucose] (PMID 24349194)
- pyrazolanthrone inhibits the reaction [bisphenol A inhibits the reaction [INS1 protein results in increased phosphorylation of INSR protein]] (PMID 24349194)
- pyrazolanthrone inhibits the reaction [bisphenol A inhibits the reaction [INS1 protein results in increased phosphorylation of MAPK1 protein]] (PMID 24349194)
- pyrazolanthrone inhibits the reaction [bisphenol A inhibits the reaction [INS1 protein results in increased phosphorylation of MAPK3 protein]] (PMID 24349194)
- pyrazolanthrone inhibits the reaction [bisphenol A inhibits the reaction [INS1 protein results in increased uptake of Glucose]] (PMID 24349194)
- [bisphenol A co-treated with Fulvestrant] results in decreased methylation of INSC gene (PMID 31601247)
- Curcumin inhibits the reaction [bisphenol A results in decreased expression of INSR protein modified form] (PMID 29793316)
- pyrazolanthrone inhibits the reaction [bisphenol A results in decreased expression of INSR protein modified form] (PMID 29793316)
- [bisphenol A co-treated with Fulvestrant] results in increased methylation of INTS1 gene (PMID 31601247)
- [bisphenol A co-treated with Fulvestrant] results in increased methylation of INTS15 gene (PMID 31601247)
- [ginger extract results in increased abundance of Oils, Volatile] inhibits the reaction [bisphenol A results in decreased expression of INTS8 protein] (PMID 33376534)
- [bisphenol A co-treated with Fulvestrant] results in increased methylation of INVS gene (PMID 31601247)
- [bisphenol A co-treated with Fulvestrant] results in increased methylation of IPCEF1 gene (PMID 31601247)
- [[ginger extract results in increased abundance of Oils, Volatile] which co-treated with bisphenol A] affects the expression of IPO13 protein (PMID 33376534)
- [bisphenol A co-treated with Fulvestrant] results in increased methylation of IPO4 gene (PMID 31601247)
- [bisphenol A co-treated with Fulvestrant] results in decreased methylation of IPO7 gene (PMID 31601247)
- [bisphenol A co-treated with Fulvestrant] results in decreased methylation of IPO9 gene (PMID 31601247)
- [bisphenol A co-treated with Fulvestrant] results in increased methylation of IPW gene (PMID 31601247)
- [Phenolsulfonphthalein deficiency co-treated with bisphenol A] results in increased expression of IQGAP2 protein (PMID 31629898)
- [ginger extract results in increased abundance of Oils, Volatile] inhibits the reaction [bisphenol A results in decreased expression of IQGAP3 protein] (PMID 33376534)
- [bisphenol A co-treated with Fulvestrant] results in decreased methylation of IQSEC2 gene (PMID 31601247)
- [bisphenol A co-treated with Fulvestrant] results in increased methylation of IQSEC3 gene (PMID 31601247)
- [bisphenol A co-treated with Fulvestrant] results in decreased methylation of IRAG1 gene (PMID 31601247)
- [bisphenol A co-treated with Fulvestrant] results in increased methylation of IRAK1 gene (PMID 31601247)
- [bisphenol A co-treated with Fulvestrant] results in increased methylation of IRF1 gene (PMID 31601247)
- [bisphenol A co-treated with Fulvestrant] results in decreased methylation of IRF4 gene (PMID 31601247)
- Curcumin inhibits the reaction [bisphenol A results in increased expression of IRS1 protein modified form] (PMID 29793316)
- Genistein inhibits the reaction [bisphenol A results in increased phosphorylation of IRS1 protein] (PMID 23933164)
- pyrazolanthrone inhibits the reaction [bisphenol A results in increased expression of IRS1 protein modified form] (PMID 29793316)
- Resveratrol inhibits the reaction [bisphenol A results in increased expression of IRS1 protein modified form] (PMID 23810794)
- SB 203580 inhibits the reaction [bisphenol A results in increased expression of IRS1 protein modified form] (PMID 29793316)
- [bisphenol A co-treated with Fulvestrant] results in increased methylation of IRS2 gene (PMID 31601247)
- [bisphenol A co-treated with Fulvestrant] results in decreased methylation of ISG20 gene (PMID 31601247)
- [bisphenol A co-treated with Fulvestrant] results in increased methylation of ISL1-DT gene (PMID 31601247)
- [bisphenol A co-treated with Fulvestrant] results in increased methylation of ITCH gene (PMID 31601247)
- [bisphenol A co-treated with Fulvestrant] affects the methylation of ITGA1 gene (PMID 31601247)
- XBP1 protein affects the reaction [bisphenol A results in increased expression of ITGA2 mRNA] (PMID 36306618)
- XBP1 protein affects the reaction [bisphenol A results in increased expression of ITGA2 protein] (PMID 36306618)
- [bisphenol A co-treated with Fulvestrant] results in increased methylation of ITGA4 gene (PMID 31601247)
- [bisphenol A co-treated with Fulvestrant] results in increased methylation of ITGA5 gene (PMID 31601247)
- [bisphenol A co-treated with Fulvestrant] affects the methylation of ITGA9 gene (PMID 31601247)
- [bisphenol A co-treated with Fulvestrant] results in decreased methylation of ITGAE gene (PMID 31601247)
- [bisphenol A co-treated with Fulvestrant] results in decreased methylation of ITGAL gene (PMID 31601247)
- endotoxin, Escherichia coli inhibits the reaction [bisphenol A results in decreased expression of ITGAX protein] (PMID 32080224)
- 4,4,',4'',4'''-(carbonylbis(imino-5,1,3-benzenetriylbis(carbonylimino)))tetrakis(benzene-1,3-disulfonate) inhibits the reaction [bisphenol A results in increased expression of ITGB1 protein] (PMID 30611077)
- bisphenol A binds to and results in increased expression of ITGB1 protein (PMID 30611077)
- Fulvestrant inhibits the reaction [bisphenol A results in increased expression of ITGB1 protein] (PMID 25534675)
- Fulvestrant promotes the reaction [bisphenol A results in increased expression of ITGB1 protein] (PMID 30611077)
- [bisphenol A co-treated with Fulvestrant] results in increased methylation of ITGB2 gene (PMID 31601247)
- ITGB3 inhibits the reaction [bisphenol A inhibits the reaction [Thyroxine inhibits the reaction [NCOR1 protein binds to and results in decreased activity of THRB protein]]] (PMID 22227104)
- ITGB3 inhibits the reaction [bisphenol A inhibits the reaction [Thyroxine inhibits the reaction [NCOR2 protein binds to and results in decreased activity of THRB protein]]] (PMID 22227104)
- ITGB3 inhibits the reaction [bisphenol A inhibits the reaction [Triiodothyronine inhibits the reaction [NCOR1 protein binds to and results in decreased activity of THRB protein]]] (PMID 22227104)
- ITGB3 inhibits the reaction [bisphenol A inhibits the reaction [Triiodothyronine inhibits the reaction [NCOR2 protein binds to and results in decreased activity of THRB protein]]] (PMID 22227104)
- [bisphenol A co-treated with Fulvestrant] results in increased methylation of ITGBL1 gene (PMID 31601247)
- [[ginger extract results in increased abundance of Oils, Volatile] which co-treated with bisphenol A] affects the expression of ITIH2 protein (PMID 33376534)
- [bisphenol A co-treated with Fulvestrant] results in decreased methylation of ITIH3 gene (PMID 31601247)
- [bisphenol A co-treated with Fulvestrant] results in increased methylation of ITM2C gene (PMID 31601247)
- [bisphenol A co-treated with Fulvestrant] results in increased methylation of ITPK1 gene (PMID 31601247)
- [bisphenol A co-treated with Fulvestrant] results in increased methylation of ITPKA gene (PMID 31601247)
- Inositol 1,4,5-Trisphosphate inhibits the reaction [bisphenol A binds to ITPR1 protein] (PMID 33408296)
- ITPR1 protein inhibits the reaction [bisphenol A results in increased expression of NFE2L2 protein] (PMID 33408296)
- [bisphenol A co-treated with Fulvestrant] results in decreased methylation of ITPR2 gene (PMID 31601247)
- [bisphenol A co-treated with Fulvestrant] affects the methylation of ITPR3 gene (PMID 31601247)
- [bisphenol A co-treated with Fulvestrant] results in increased methylation of ITPRIP gene (PMID 31601247)
- [[ginger extract results in increased abundance of Oils, Volatile] which co-treated with bisphenol A] affects the expression of ITPRIP protein (PMID 33376534)
- [bisphenol A co-treated with Fulvestrant] results in increased methylation of ITPRIPL2 gene (PMID 31601247)
- Fulvestrant affects the reaction [bisphenol A affects the expression of IVL mRNA] (PMID 28701262)
- [bisphenol A co-treated with Fulvestrant] results in decreased methylation of IVNS1ABP gene (PMID 31601247)
- [bisphenol A co-treated with Fulvestrant] results in decreased methylation of JAKMIP1 gene (PMID 31601247)
- [bisphenol A co-treated with Fulvestrant] results in increased methylation of JAKMIP1-DT gene (PMID 31601247)
- [bisphenol A co-treated with Fulvestrant] results in increased methylation of JAM3 gene (PMID 31601247)
- [bisphenol A co-treated with Fulvestrant] results in increased methylation of JAZF1 gene (PMID 31601247)
- [bisphenol A co-treated with Fulvestrant] results in decreased methylation of JPH4 gene (PMID 31601247)
- [bisphenol A co-treated with Fulvestrant] affects the methylation of JSRP1 gene (PMID 31601247)
- [bisphenol A co-treated with Fulvestrant] results in increased methylation of JUP gene (PMID 31601247)
- [naringenin co-treated with bisphenol A] results in increased expression of KAT2B mRNA (PMID 36235125)
- [naringenin metabolite co-treated with bisphenol A] results in increased expression of KAT2B mRNA (PMID 36235125)
- [bisphenol A co-treated with Fulvestrant] results in increased methylation of KAT6A gene (PMID 31601247)
- [bisphenol A co-treated with Fulvestrant] results in decreased methylation of KAT6B gene (PMID 31601247)
- [bisphenol A co-treated with Fulvestrant] results in increased methylation of KATNIP gene (PMID 31601247)
- [bisphenol A co-treated with Fulvestrant] results in decreased methylation of KAZALD1 gene (PMID 31601247)
- [bisphenol A co-treated with Fulvestrant] results in increased methylation of KAZN gene (PMID 31601247)
- [bisphenol A co-treated with Fulvestrant] results in increased methylation of KBTBD11 gene (PMID 31601247)
- [bisphenol A co-treated with Fulvestrant] results in decreased methylation of KCNA4 gene (PMID 31601247)
- [bisphenol A co-treated with Fulvestrant] affects the methylation of KCNAB1 gene (PMID 31601247)
- [bisphenol A co-treated with Fulvestrant] results in increased methylation of KCNAB2 gene (PMID 31601247)
- [bisphenol A co-treated with Fulvestrant] results in decreased methylation of KCNC4 gene (PMID 31601247)
- [bisphenol A co-treated with Fulvestrant] results in increased methylation of KCNG3 gene (PMID 31601247)
- [bisphenol A co-treated with Fulvestrant] results in increased methylation of KCNIP4 gene (PMID 31601247)
- [bisphenol A co-treated with Fulvestrant] results in increased methylation of KCNJ12 gene (PMID 31601247)
- [bisphenol A co-treated with Fulvestrant] results in increased methylation of KCNJ6 gene (PMID 31601247)
- [bisphenol A co-treated with Fulvestrant] results in increased methylation of KCNK16 gene (PMID 31601247)
- [bisphenol A co-treated with Fulvestrant] results in decreased methylation of KCNK9 gene (PMID 31601247)
- [bisphenol A co-treated with Fulvestrant] affects the methylation of KCNMA1 gene (PMID 31601247)
- [bisphenol A co-treated with Fulvestrant] results in decreased methylation of KCNMB3 gene (PMID 31601247)
- [bisphenol A co-treated with Fulvestrant] results in increased methylation of KCNMB4 gene (PMID 31601247)
- [bisphenol A co-treated with Fulvestrant] results in increased methylation of KCNN1 gene (PMID 31601247)
- [bisphenol A co-treated with Fulvestrant] results in decreased methylation of KCNN3 gene (PMID 31601247)
- [bisphenol A co-treated with Fulvestrant] results in decreased methylation of KCNN4 gene (PMID 31601247)
- [bisphenol A co-treated with Fulvestrant] results in decreased methylation of KCNQ1 gene (PMID 31601247)
- [bisphenol A co-treated with Fulvestrant] results in increased methylation of KCNS3 gene (PMID 31601247)
- [bisphenol A co-treated with Fulvestrant] results in increased methylation of KCNT1 gene (PMID 31601247)
- [bisphenol A co-treated with Fulvestrant] results in increased methylation of KCTD12 gene (PMID 31601247)
- [[ginger extract results in increased abundance of Oils, Volatile] which co-treated with bisphenol A] affects the expression of KDELR1 protein (PMID 33376534)
- [bisphenol A co-treated with Fulvestrant] results in increased methylation of KDM1A gene (PMID 31601247)
- [[ginger extract results in increased abundance of Oils, Volatile] which co-treated with bisphenol A] affects the expression of KDM1A protein (PMID 33376534)
- bisphenol A promotes the reaction [KDM2A protein binds to TET2 promoter] (PMID 37315367)
- [KDM2A protein co-treated with bisphenol A] results in decreased expression of and results in decreased activity of TET2 protein (PMID 37315367)
- [KDM2A protein co-treated with bisphenol A] results in decreased expression of TET2 mRNA (PMID 37315367)
- [bisphenol A co-treated with Fulvestrant] results in increased methylation of KDM2B gene (PMID 31601247)
- [bisphenol A co-treated with Fulvestrant] results in increased methylation of KDM5B gene (PMID 31601247)
- [bisphenol A co-treated with Fulvestrant] results in increased methylation of KDM5C gene (PMID 31601247)
- [[ginger extract results in increased abundance of Oils, Volatile] which co-treated with bisphenol A] affects the expression of KEAP1 protein (PMID 33376534)
- [[ginger extract results in increased abundance of Oils, Volatile] which co-treated with bisphenol A] affects the expression of KHDRBS1 protein (PMID 33376534)
- [bisphenol A co-treated with Fulvestrant] results in decreased methylation of KHDRBS3 gene (PMID 31601247)
- [bisphenol A co-treated with Fulvestrant] results in decreased methylation of KIAA0319L gene (PMID 31601247)
- [bisphenol A co-treated with Fulvestrant] results in increased methylation of KIAA0586 gene (PMID 31601247)
- [bisphenol A co-treated with Fulvestrant] results in decreased methylation of KIAA0753 gene (PMID 31601247)
- [bisphenol A co-treated with Fulvestrant] results in decreased methylation of KIAA0930 gene (PMID 31601247)
- [bisphenol A co-treated with Fulvestrant] results in decreased methylation of KIAA1210 gene (PMID 31601247)
- [bisphenol A co-treated with Fulvestrant] affects the methylation of KIAA1217 gene (PMID 31601247)
- [bisphenol A co-treated with Fulvestrant] results in increased methylation of KIAA1671 gene (PMID 31601247)
- [bisphenol A co-treated with Fulvestrant] results in increased methylation of KIF11 gene (PMID 31601247)
- [bisphenol A co-treated with Fulvestrant] results in decreased methylation of KIF14 gene (PMID 31601247)
- [bisphenol A co-treated with Fulvestrant] results in increased methylation of KIF17 gene (PMID 31601247)
- [bisphenol A co-treated with Fulvestrant] results in decreased methylation of KIF1B gene (PMID 31601247)
- [bisphenol A co-treated with Fulvestrant] results in increased methylation of KIF4A gene (PMID 31601247)
- [Phenolsulfonphthalein deficiency co-treated with bisphenol A deficiency] results in increased expression of KIF5B protein (PMID 31629898)
- [bisphenol A co-treated with Fulvestrant] results in decreased methylation of KIF7 gene (PMID 31601247)
- [bisphenol A co-treated with Fulvestrant] results in increased methylation of KIF9 gene (PMID 31601247)
- [bisphenol A co-treated with Fulvestrant] results in decreased methylation of KIFC1 gene (PMID 31601247)
- [bisphenol A co-treated with Fulvestrant] results in increased methylation of KIR2DS4 gene (PMID 31601247)
- [[Environmental Pollutants results in increased abundance of Phenols] which results in increased abundance of bisphenol A] which results in decreased methylation of KISS1 gene (PMID 36657687)
- [bisphenol A co-treated with Fulvestrant] results in decreased methylation of KITLG gene (PMID 31601247)
- [bisphenol A co-treated with Fulvestrant] results in decreased methylation of KLF17 gene (PMID 31601247)
- [bisphenol A co-treated with perfluorooctane sulfonic acid] results in increased expression of KLF4 mRNA (PMID 37834465)
- [bisphenol A co-treated with perfluorooctanoic acid co-treated with bisphenol S co-treated with perfluorooctane sulfonic acid] results in increased expression of KLF4 mRNA (PMID 37834465)
- [bisphenol A co-treated with perfluorooctanoic acid] results in increased expression of KLF4 mRNA (PMID 37834465)
- [bisphenol A co-treated with Fulvestrant] results in increased methylation of KLHDC1 gene (PMID 31601247)
- [bisphenol A co-treated with Fulvestrant] results in increased methylation of KLHDC10 gene (PMID 31601247)
- [bisphenol A co-treated with Fulvestrant] results in decreased methylation of KLHDC4 gene (PMID 31601247)
- [bisphenol A co-treated with Fulvestrant] results in increased methylation of KLHL18 gene (PMID 31601247)
- [bisphenol A co-treated with Fulvestrant] results in increased methylation of KLHL2 gene (PMID 31601247)
- [bisphenol A co-treated with Fulvestrant] results in increased methylation of KLHL35 gene (PMID 31601247)
- [bisphenol A co-treated with Fulvestrant] results in increased methylation of KLK5 gene (PMID 31601247)
- Fulvestrant inhibits the reaction [bisphenol A results in decreased expression of KMT5A mRNA] (PMID 27114721)
- [Fulvestrant results in increased susceptibility to bisphenol A] which results in decreased expression of KMT5A mRNA (PMID 27114721)
- [bisphenol A co-treated with Fulvestrant] results in increased methylation of KPNA2 gene (PMID 31601247)
- [Phenolsulfonphthalein deficiency co-treated with bisphenol A] results in increased expression of KPNA3 protein (PMID 31629898)
- [bisphenol A co-treated with Quercetin metabolite] results in increased expression of KRAS mRNA (PMID 36982678)
- [bisphenol A co-treated with Quercetin] results in increased expression of KRAS mRNA (PMID 36982678)
- [naringenin metabolite co-treated with bisphenol A] results in increased expression of KRAS mRNA (PMID 36235125)
- Fulvestrant inhibits the reaction [bisphenol A affects the expression of KRT1 mRNA] (PMID 28701262)
- Fulvestrant inhibits the reaction [bisphenol A affects the expression of KRT10 mRNA] (PMID 28701262)
- bisphenol A results in decreased expression of and results in increased methylation of KRT13 mRNA (PMID 38354435)
- [bisphenol A co-treated with Fulvestrant] results in increased methylation of KRT27 gene (PMID 31601247)
- [Phenolsulfonphthalein deficiency co-treated with bisphenol A] results in increased expression of KRT31 protein (PMID 31629898)
- [Phenolsulfonphthalein deficiency co-treated with bisphenol A] results in increased expression of KRT34 protein (PMID 31629898)
- [Phenolsulfonphthalein deficiency co-treated with bisphenol A] results in increased expression of KRT84 protein (PMID 31629898)
- [bisphenol A co-treated with Fulvestrant] results in increased methylation of KRTAP10-11 gene (PMID 31601247)
- [bisphenol A co-treated with Fulvestrant] results in decreased methylation of KRTAP19-1 gene (PMID 31601247)
- [bisphenol A co-treated with Fulvestrant] results in decreased methylation of KRTAP19-2 gene (PMID 31601247)
- [bisphenol A co-treated with Fulvestrant] results in decreased methylation of KRTAP20-2 gene (PMID 31601247)
- [bisphenol A co-treated with Fulvestrant] results in increased methylation of KRTAP20-3 gene (PMID 31601247)
- [bisphenol A co-treated with Fulvestrant] results in decreased methylation of KRTAP22-1 gene (PMID 31601247)
- [bisphenol A co-treated with Fulvestrant] results in decreased methylation of KRTAP3-1 gene (PMID 31601247)
- [bisphenol A co-treated with Fulvestrant] results in increased methylation of KTN1-AS1 gene (PMID 31601247)
- [bisphenol A co-treated with Fulvestrant] results in increased methylation of KYAT3 gene (PMID 31601247)
- [bisphenol A co-treated with Fulvestrant] results in increased methylation of L3MBTL1 gene (PMID 31601247)
- [bisphenol A co-treated with Fulvestrant] affects the methylation of L3MBTL4 gene (PMID 31601247)
- [bisphenol A co-treated with Fulvestrant] results in increased methylation of LAIR1 gene (PMID 31601247)
- [bisphenol A co-treated with Fulvestrant] results in increased methylation of LAMA3 gene (PMID 31601247)
- [bisphenol A co-treated with Fulvestrant] results in increased methylation of LAMA4 gene (PMID 31601247)
- [bisphenol A co-treated with Fulvestrant] results in increased methylation of LAMA5 gene (PMID 31601247)
- [bisphenol A co-treated with Fulvestrant] results in increased methylation of LAMB1 gene (PMID 31601247)
- [bisphenol A co-treated with Fulvestrant] results in decreased methylation of LAMC2 gene (PMID 31601247)
- [bisphenol A co-treated with Fulvestrant] results in increased methylation of LAMC3 gene (PMID 31601247)
- [bisphenol A co-treated with Fulvestrant] results in increased methylation of LAMP2 gene (PMID 31601247)
- [ginger extract results in increased abundance of Oils, Volatile] inhibits the reaction [bisphenol A results in decreased expression of LAMTOR2 protein] (PMID 33376534)
- [bisphenol A co-treated with Fulvestrant] results in increased methylation of LARGE1 gene (PMID 31601247)
- [bisphenol A co-treated with Fulvestrant] results in increased methylation of LASP1 gene (PMID 31601247)
- [bisphenol A co-treated with Fulvestrant] results in decreased methylation of LBP gene (PMID 31601247)
- [bisphenol A co-treated with Fulvestrant] results in increased methylation of LBR gene (PMID 31601247)
- [bisphenol A co-treated with Fulvestrant] results in increased methylation of LCA5L gene (PMID 31601247)
- [bisphenol A co-treated with Fulvestrant] results in decreased methylation of LCAT gene (PMID 31601247)
- [bisphenol A co-treated with Fulvestrant] results in decreased methylation of LCE3D gene (PMID 31601247)
- [bisphenol A co-treated with Fulvestrant] results in decreased methylation of LCMT1 gene (PMID 31601247)
- [bisphenol A co-treated with Fulvestrant] results in decreased methylation of LCN1 gene (PMID 31601247)
- [bisphenol A co-treated with Fulvestrant] results in increased methylation of LDAH gene (PMID 31601247)
- [bisphenol A co-treated with Fulvestrant] results in increased methylation of LDB2 gene (PMID 31601247)
- [bisphenol A co-treated with Fulvestrant] results in increased methylation of LDB3 gene (PMID 31601247)
- [bisphenol A co-treated with 1,3-bis(4-hydroxyphenyl)-4-methyl-5-(4-(2-piperidinylethoxy)phenol)-1H-pyrazole] results in decreased expression of LDHA mRNA (PMID 37080528)
- [ginger extract results in increased abundance of Oils, Volatile] inhibits the reaction [bisphenol A results in decreased expression of LDLRAP1 protein] (PMID 33376534)
- [bisphenol A co-treated with Fulvestrant] results in increased methylation of LETM2 gene (PMID 31601247)
- [ginger extract results in increased abundance of Oils, Volatile] inhibits the reaction [bisphenol A results in increased expression of LETMD1 protein] (PMID 33376534)
- [bisphenol A co-treated with Fulvestrant] results in decreased methylation of LETR1 gene (PMID 31601247)
- [bisphenol A co-treated with Fulvestrant] results in increased methylation of LFNG gene (PMID 31601247)
- [bisphenol A co-treated with Fulvestrant] results in increased methylation of LGALS12 gene (PMID 31601247)
- bisphenol A inhibits the reaction [[Gonadotropins, Equine co-treated with Chorionic Gonadotropin] results in increased expression of LHCGR mRNA] (PMID 28648634)
- [bisphenol A co-treated with Fulvestrant] results in increased methylation of LHFPL2 gene (PMID 31601247)
- [bisphenol A co-treated with Fulvestrant] results in increased methylation of LHPP gene (PMID 31601247)
- [bisphenol A co-treated with Fulvestrant] results in decreased methylation of LHX2 gene (PMID 31601247)
- [bisphenol A co-treated with LIF protein] results in increased phosphorylation of MAPK1 protein (PMID 14975756)
- [bisphenol A co-treated with LIF protein] results in increased phosphorylation of MAPK3 protein (PMID 14975756)
- bisphenol A promotes the reaction [LIF protein results in increased activity of STAT3 protein] (PMID 14975756)
- Melatonin inhibits the reaction [bisphenol A results in decreased expression of LIG1 mRNA] (PMID 36633214)
- Melatonin inhibits the reaction [bisphenol A results in decreased expression of LIG3 mRNA] (PMID 36633214)
- Melatonin promotes the reaction [bisphenol A results in increased expression of LIG4 mRNA] (PMID 36633214)
- [bisphenol A co-treated with Fulvestrant] results in increased methylation of LILRA3 gene (PMID 31601247)
- [bisphenol A co-treated with Fulvestrant] results in decreased methylation of LIMCH1 gene (PMID 31601247)
- [bisphenol A co-treated with Fulvestrant] results in decreased methylation of LIN28B gene (PMID 31601247)
- [bisphenol A co-treated with Fulvestrant] results in decreased methylation of LINC00200 gene (PMID 31601247)
- [bisphenol A co-treated with Fulvestrant] results in increased methylation of LINC00299 gene (PMID 31601247)
- [bisphenol A co-treated with Fulvestrant] results in increased methylation of LINC00311 gene (PMID 31601247)
- [bisphenol A co-treated with Fulvestrant] results in decreased methylation of LINC00327 gene (PMID 31601247)
- [bisphenol A co-treated with Fulvestrant] affects the methylation of LINC00359 gene (PMID 31601247)
- [bisphenol A co-treated with Fulvestrant] affects the methylation of LINC00379 gene (PMID 31601247)
- [bisphenol A co-treated with Fulvestrant] results in decreased methylation of LINC00423 gene (PMID 31601247)
- [bisphenol A co-treated with Fulvestrant] results in increased methylation of LINC00520 gene (PMID 31601247)
- [bisphenol A co-treated with Fulvestrant] results in decreased methylation of LINC00595 gene (PMID 31601247)
- [bisphenol A co-treated with Fulvestrant] results in increased methylation of LINC00608 gene (PMID 31601247)
- [bisphenol A co-treated with Fulvestrant] results in decreased methylation of LINC00616 gene (PMID 31601247)
- [bisphenol A co-treated with Fulvestrant] results in increased methylation of LINC00624 gene (PMID 31601247)
- [bisphenol A co-treated with Fulvestrant] results in decreased methylation of LINC00640 gene (PMID 31601247)
- [bisphenol A co-treated with Fulvestrant] results in decreased methylation of LINC00673 gene (PMID 31601247)
- [bisphenol A co-treated with Fulvestrant] results in increased methylation of LINC00693 gene (PMID 31601247)
- [bisphenol A co-treated with Fulvestrant] results in increased methylation of LINC00880 gene (PMID 31601247)
- [bisphenol A co-treated with Fulvestrant] results in decreased methylation of LINC00929 gene (PMID 31601247)
- [bisphenol A co-treated with Fulvestrant] results in increased methylation of LINC00933 gene (PMID 31601247)
- [bisphenol A co-treated with Fulvestrant] results in decreased methylation of LINC00955 gene (PMID 31601247)
- [bisphenol A co-treated with Fulvestrant] results in decreased methylation of LINC00971 gene (PMID 31601247)
- [bisphenol A co-treated with Fulvestrant] results in decreased methylation of LINC00996 gene (PMID 31601247)
- [bisphenol A co-treated with Fulvestrant] results in decreased methylation of LINC01019 gene (PMID 31601247)
- [bisphenol A co-treated with Fulvestrant] results in increased methylation of LINC01060 gene (PMID 31601247)
- [bisphenol A co-treated with Fulvestrant] results in increased methylation of LINC01089 gene (PMID 31601247)
- [bisphenol A co-treated with Fulvestrant] results in increased methylation of LINC01096 gene (PMID 31601247)
- [bisphenol A co-treated with Fulvestrant] results in decreased methylation of LINC01107 gene (PMID 31601247)
- [bisphenol A co-treated with Fulvestrant] results in increased methylation of LINC01140 gene (PMID 31601247)
- [bisphenol A co-treated with Fulvestrant] results in increased methylation of LINC01148 gene (PMID 31601247)
- [bisphenol A co-treated with Fulvestrant] results in decreased methylation of LINC01164 gene (PMID 31601247)
- [bisphenol A co-treated with Fulvestrant] results in decreased methylation of LINC01260 gene (PMID 31601247)
- [bisphenol A co-treated with Fulvestrant] results in increased methylation of LINC01305 gene (PMID 31601247)
- [bisphenol A co-treated with Fulvestrant] results in decreased methylation of LINC01532 gene (PMID 31601247)
- [bisphenol A co-treated with Fulvestrant] results in decreased methylation of LINC01551 gene (PMID 31601247)
- [bisphenol A co-treated with Fulvestrant] results in increased methylation of LINC01559 gene (PMID 31601247)
- [bisphenol A co-treated with Fulvestrant] results in decreased methylation of LINC01587 gene (PMID 31601247)
- [bisphenol A co-treated with Fulvestrant] results in increased methylation of LINC01619 gene (PMID 31601247)
- [bisphenol A co-treated with Fulvestrant] results in increased methylation of LINC01630 gene (PMID 31601247)
- [bisphenol A co-treated with Fulvestrant] results in increased methylation of LINC01951 gene (PMID 31601247)
- [bisphenol A co-treated with Fulvestrant] results in increased methylation of LINC02291 gene (PMID 31601247)
- [bisphenol A co-treated with Fulvestrant] results in decreased methylation of LINC02346 gene (PMID 31601247)
- [bisphenol A co-treated with Fulvestrant] results in decreased methylation of LINC02610 gene (PMID 31601247)
